P2RY2
Type: protein
Organism: Homo sapiens
Identifier: P41231
Protein name: P2Y purinoceptor 2

Targets:
P2RY2 up-regulates the activity of GNA11 by binding. PMID 35302493
P2RY2 up-regulates the activity of GNA12 by binding. PMID 31160049
P2RY2 up-regulates the activity of GNA13 by binding. PMID 31160049
P2RY2 up-regulates the activity of GNA14 by binding. PMID 35302493
P2RY2 up-regulates the activity of GNA15 by binding. PMID 31160049, PMID 35302493
P2RY2 up-regulates the activity of GNAI1 by binding. PMID 35302493
P2RY2 up-regulates the activity of GNAI2 by binding. PMID 35302493
P2RY2 up-regulates the activity of GNAL by binding. PMID 31160049
P2RY2 up-regulates the activity of GNAO1 by binding. PMID 35302493
P2RY2 up-regulates the activity of GNAQ by binding. PMID 35302493
P2RY2 up-regulates the activity of GNAS by binding. PMID 31160049
P2RY2 up-regulates the activity of GNAZ by binding. PMID 35302493
P2RY2 up-regulates the activity of H3-3A by demethylation at Lys5. PMID 30246379
P2RY2 up-regulates the activity of Histone H3 (protein family) by demethylation. PMID 30246379